A compound

Properties
Formula: C7H10N2O2S
Exact mass: 186.0463
Mol weight: 186.23

Name of this compound: Carbimazole
KEGG compound C07615

Comment
Same as: D07616

Cross-references
CAS: 22232-54-8
PubChem: 9817
NIKKAJI: J11.419G
